Regulon: CueR regulon
Species: Rhodobacter sphaeroides 2.4.1
Database: RegPrecise 3
Biological process: Copper resistance
Effector: Copper ion, (Cu+)
Regulator family: MerR
Regulator locus tag: RSP_2889
Regulog: CueR - Rhodobacterales
Regulator type: Transcription factor
Regulation mode: activator (repressor)
Size: 3 genes in 2 operons
Method: comparative genomics reconstruction; positions are relative to the first gene's start codon

Regulated operons:
Operon copZ
  Site: GGCTTCCCACAACTGGAAGGT at -123 (score 5.3)
  copZ (RSP_2891): Copper chaperone
Operon copA-cueR
  Site: ACCTTCCAGTTGTGGGAAGCC at -48 (score 5.3)
  copA (RSP_2890): Copper-translocating P-type ATPase (EC 3.6.3.4)
  cueR (RSP_2889): Copper-responsive transcriptional regulator, MerR family
